One subsystem of Genome-scale metabolic model of Staphylococcus epidermidis ATCC 12228 (BioModels MODEL2012220002), a genome-scale metabolic model of Staphylococcus epidermidis ATCC 12228: 2 reactions and 2 genes.

- D Arabinose <=> D-Ribulose in the cytosol. L-fucose isomerase (EC 5.3.1.3), encoded by NP_764529.1.
- H2O + NAD+ => AMP + 2 H+ + NMN in the cytosol. NAD diphosphatase (EC 3.6.1.22, 3.6.1.9), encoded by NP_765144.1.

Genes: NP_764529.1, NP_765144.1

Subsystem: sep03430